Compound: Chelirubine
KEGG compound C06327

## Properties
* Formula: C21H16NO5
* Exact mass: 362.1028
* Mol weight: 362.35

## Reactions
* Dihydrochelirubine + Oxygen + H+ <=> Chelirubine + Hydrogen peroxide (R04706, EC 1.5.3.12)
* Dihydrochelirubine + NAD+ <=> Chelirubine + NADH + H+ (R10800, EC 1.3.1.107)
* Dihydrochelirubine + NADP+ <=> Chelirubine + NADPH + H+ (R10801, EC 1.3.1.107)

## Pathways
* Isoquinoline alkaloid biosynthesis (map00950)

## Classification
* Phytochemical compounds > Alkaloids > Alkaloids derived from tyrosine > Isoquinoline alkaloids

## Cross-references
* CAS: 18203-11-7
* PubChem: 8563
* ChEBI: 17031
* KNApSAcK: C00001821 C00024636
* J-GLOBAL: J361.278C
